Uptake of dietary cobalamins into enterocytes

Organism: Homo sapiens
Source: Reactome R-HSA-9758881; GO: cobalamin transport (GO:0015889)

Part of: Cobalamin (Cbl, vitamin B12) transport and metabolism

The steps of transport of dietary cobalamins through the digestive tract to the distal ileum, leading to its endocytosis are annotated here. The proteins involved in these processes accommodate cobalamins including cyanocobalamin, methylcobalamin, and adenosylcobalamin. (Banerjee et al. 2021; Nielsen et al. 2012; Quadros 2010). This broad specificity is indicated by annotating R-cob(III)alamin (RCbl - CHEBI:140785) as the cargo in all of these processes.
References, PMID: 33797888, 22547309, 19832808

Steps in order:

(1) TCN1 binds RCbl
Cobalamins in a +3 oxidation state and with various R groups (collectively, RCbl) are present in the diet as free molecules or complexed with dietary protein. The glycoprotein transcobalamin 1 (TCN1 aka haptocorrin, HC, TCII), produced by salivary glands (Morkbak et al. 2007, Wang et al. 2019), binds free RCbl and in the stomach binds RCbl freed by the initial digestion of dietary protein. In its complexed form acid-sensitive RCbl is protected from degradation in the stomach (Nielsen et al. 2012) and is available for endocytosis.
Inputs: TCN1 + dietary protein:RCbl
Outputs: TCN1:RCbl + dietary protein
Takes place in: extracellular region
Catalysed by: TCN1, cargo receptor ligand activity
Where:
  dietary protein:RCbl = complex of RCbl, dietary protein
  RCbl = R-cob(III)alamin
  TCN1:RCbl = complex of TCN1, RCbl
References, PMID: 22547309, 30777892, 17990953
Followed by: step 2

(2) Pancreatic proteases degrade TCN1:RCbl
In the proximal intestine, pancreatic enzymes degrade transcobalamin 1 (TCN1) to release cobalamins (RCbl). The two major pancreatic proteases are trypsins (PRSSs) and chymotrypsins (CTRBs) (Srikumar & Premalatha 2003, Nielsen et al. 2012).
Inputs: TCN1:RCbl
Outputs: RCbl
Takes place in: extracellular region
Catalysed by: PRSS1,3,CTRB1,2, serine-type peptidase activity
Where:
  PRSS1,3,CTRB1,2 = any of PRSS1(24-247), PRSS3, CTRB1, CTRB2
  CTRB1 = complex of CTRB1(34-164), CTRB1(167-263), CTRB1(19-31)
  CTRB2 = complex of CTRB2(19-31), CTRB2(34-164), CTRB2(167-263)
References, PMID: 22547309, 22900303
Followed by: step 3

(3) CBLIF binds RCbl
Gastric parietal cells secrete cobalamin binding intrinsic factor (CBLIF, aka gastric intrinsic factor GIF) which binds tightly to free cobalamins (RCbl) released from transcobalamin (TCN1, haptocorrin) in the proximal intestine (Matthews et al. 2007). RCbl must bind to CBLIF to be absorbed from the small intestine.
Inputs: RCbl + CBLIF
Outputs: CBLIF:RCbl
Takes place in: extracellular region
Catalysed by: CBLIF, cargo receptor ligand activity
Where:
  CBLIF:RCbl = complex of RCbl, CBLIF
References, PMID: 17954916
Followed by: step 4

(4) CUBN:AMN binds CBLIF:RCbl
In the mucosal cells of the distal ileum, in preparation for internalisation, the gastric intrinsic factor:cobalamin (CBLIF:RCbl) complex interacts with cubilin (CUBN). CUBN is a cotransporter facilitating uptake of lipoproteins, vitamins and iron (Matthews et al. 2007). A CUBN trimer forms a complex with amnionless (AMN) protein, a necessary component which directs subcellular localization and endocytosis of CBLIF:RCbl (Fyfe et al. 2004, Larsen et al. 2018, Anderson et al. 2010). Defects in CUBN and AMN both cause recessive hereditary megaloblastic anemia 1 (RH MGA1 aka MGA1 Norwegian type or Imerslund Grasbeck syndrome, I GS; MIM:261100). The resultant malabsorption of RCbl leads to failure of the two reactions that require RCbl-derived cofactors (Aminoff et al. 1999, Kristiansen et al. 2000, Tanner et al. 2003, Densupsoontorn et al. 2012).
Inputs: CBLIF:RCbl [extracellular region] + CUBN:AMN [plasma membrane]
Outputs: CUBN:AMN:CBLIF:RCbl [plasma membrane]
Catalysed by: CUBN:AMN [plasma membrane], cargo receptor activity (active unit: CUBN)
Where:
  CUBN:AMN = complex of AMN, 3 CUBN
  CUBN:AMN:CBLIF:RCbl = complex of CBLIF:RCbl, CUBN:AMN
References, PMID: 12590260, 20237569, 17954916, 30523278, 14576052, 10887099, 22631584, 10080186
Followed by: step 5

(5) CUBN:AMN-mediated CBLIF:RCbl uptake and delivery to lysosome
The cubilin protein:amnionless (CUBN:AMN) complex mediates the endocytosis of gastric internal factor complexes with cobalamins (CBLIF:RCbl) into coated vesicles of mucosal cells of the distal ileum. There, the CBLIF:RCbl complex dissociates from CUBN:AMN, which returns to the plasma membrane while CBLIF:RCbl is delivered to lysosomes (Fyfe et al. 2004).
Inputs: CUBN:AMN:CBLIF:RCbl [plasma membrane]
Outputs: CBLIF:RCbl [lysosomal lumen] + CUBN:AMN [plasma membrane]
Catalysed by: CUBN:AMN:CBLIF:RCbl [plasma membrane], cargo receptor activity (active unit: CUBN)
References, PMID: 14576052
Followed by: step 6

(6) Unknown lysosomal protease degrades CBLIF:RCbl to release Cbl
A lysosomal protease that is inhibited by leupeptin and sensitive to treatment with chloroquine but otherwise uncharacterized hydrolyzes cobalamin binding intrinsic factor (CBLIF, aka gastric intrinsic factor GIF) bound to cobalamins (RCbl), releasing the latter (Fyfe et al. 2004).
Inputs: CBLIF:RCbl
Outputs: RCbl
Takes place in: lysosomal lumen
Catalysed by: unknown protease, peptidase activity (EC 3.4)
References, PMID: 14576052
Followed by: step 7

(7) ABCD4:LMBRD1 transports RCbl from lysosomal lumen to cytosol (gut mucosal cells)
In the mucosal cells of the distal ileum, ATP binding cassette sub family D member 4 (ABCD4) associated with lysosomal cobalamin transport escort protein (LMBRD1) mediates the ATP-dependent export of cobalamins (RCbl) from the lysosome into the cytosol. ABCD4 by itself in liposomes can mediate RCbl transport, indicating that ABCD4, not LBRD1, is directly responsible for intracellular RCbl transport (Kitai et al. 2021). Consistent with this in vitro observation, mutations affecting the ATPase activity of ABCD4 inhibit RCbl transport from the lysosome to the cytosol (Coelho et al. 2012), causing methylmalonic aciduria and homocystinuria type CblJ (MAHCJ; MIM:614857), a disorder of Cbl metabolism characterised by decreased levels of the coenzymes adenosylcobalamin (AdoCbl) and methylcobalamin (MeCbl). LMBRD1 stabilizes ABCD4 in the lysosomal membrane (Kawaguchi et al. 2016) and defects in this protein are associated with a disease phenotype (CblF; MAHCF; MIM: 277380) that mimics CblJ (Rosenblatt et al. 1985, Rutsch et al. 2009).
Inputs: H2O [cytosol] + RCbl [lysosomal lumen] + ATP [cytosol]
Outputs: ADP [cytosol] + Pi [cytosol] + RCbl [cytosol]
Catalysed by: ABCD4:LMBRD1 [lysosomal membrane], ABC-type vitamin B12 transporter activity (active unit: ABCD4) (EC 7.6.2.8)
Where:
  ABCD4:LMBRD1 = complex of LMBRD1, ABCD4
References, PMID: 4001945, 33845046, 22922874, 27456980, 19136951
Leads on, in another pathway, to: ABCC1 transports cytosolic RCbl to extracellular region (in Transport of RCbl within the body)

Genes (10): ABCD4, AMN, CBLIF, CTRB1, CTRB2, CUBN, LMBRD1, PRSS1, PRSS3, TCN1